Possible Homo sapiens genes, matched automatically to the figure's text: SFRP1, MESD, APC, CTNNB1

Caption: Wnt pathway drug targets. Wnt ligand release, Wnt ligand–receptor interaction, regulators of Wnt antagonists, stabilization of the destruction complex, disheveled (DVL) activation, or disruption of β-catenin co-activators in the nucleus can all be therapeutically targeted. Frizzled (Fzd), R-spondin (R-SPO), leucine-rich repeat containing G protein-coupled receptor (LGR), secreted frizzled-related protein (sFRP), Dickkopf-related protein (DKK), low-density lipoprotein receptor (LRP), adenomatous polyposis coli protein (APC), CREB-binding protein (CBP), casein kinase 1 (CK1), T cell factor (TCF).
Paper: Targeting Wnt Signaling for the Treatment of Gastric Cancer. Sarah Koushyar, et al. Int J Mol Sci. 2020 Jun;21(11):3927. PMC7311964, F1
Pathway figure: Wnt pathway drug targets
